Curated chemical-gene interactions, Comparative Toxicogenomics Database
Organism: Rattus norvegicus

The compound results in increased expression of mRNA:
- Bax, Casp3, Il1b, Il6, Tnf (PMID 30130594)
- Nos1, Nos2, Nos3 (PMID 17850874)
- Bdnf, Fos (PMID 15698628)

The compound results in increased expression of protein:
- Nos1, Nos2, Nos3 (PMID 17850874)
- Drd2, Slc6a3 (PMID 12207953)
- Il1b (PMID 24211709)
- Il6 (PMID 29981346)
- Tnf (PMID 20450929)

The compound results in decreased activity of protein:
- Fyn, Lyn, Src (PMID 17265464)
- Cat (PMID 20450929)
- Chat (PMID 2976130)
- Sod1 (PMID 12899943)

The compound results in decreased expression of protein:
- Drd1, Rgs2, Slc6a3 (PMID 12207953)
- Cat (PMID 20043943)

The compound results in decreased expression of mRNA:
- Bcl2, Pparg (PMID 30130594)
- Rgs2 (PMID 12207953)

The compound results in increased activity of protein:
- Casp3 (PMID 29981346)
- G6pd (PMID 30876764)

The compound results in increased phosphorylation of protein:
- Eif2s1 (PMID 24211709)

Interactions in context:
- ACMSD protein affects the abundance of the compound (PMID 17896587)
- [naringin co-treated with Pioglitazone] inhibits the reaction [the compound results in increased expression of BAX mRNA] (PMID 30130594)
- naringin inhibits the reaction [the compound results in increased expression of BAX mRNA] (PMID 30130594)
- Pioglitazone inhibits the reaction [the compound results in increased expression of BAX mRNA] (PMID 30130594)
- [naringin co-treated with Pioglitazone] inhibits the reaction [the compound results in decreased expression of BCL2 mRNA] (PMID 30130594)
- naringin inhibits the reaction [the compound results in decreased expression of BCL2 mRNA] (PMID 30130594)
- Pioglitazone inhibits the reaction [the compound results in decreased expression of BCL2 mRNA] (PMID 30130594)
- Gallic Acid inhibits the reaction [the compound results in increased activity of CASP3 protein] (PMID 29981346)
- [naringin co-treated with Pioglitazone] inhibits the reaction [the compound results in increased expression of CASP3 mRNA] (PMID 30130594)
- naringin inhibits the reaction [the compound results in increased expression of CASP3 mRNA] (PMID 30130594)
- Pioglitazone inhibits the reaction [the compound results in increased expression of CASP3 mRNA] (PMID 30130594)
- wedelolactone inhibits the reaction [the compound results in increased activity of CASP3 protein] (PMID 29981346)
- bisphenol A diglycidyl ether inhibits the reaction [Pioglitazone inhibits the reaction [the compound results in decreased activity of CAT protein]] (PMID 20450929)
- nimesulide inhibits the reaction [the compound results in decreased expression of CAT protein] (PMID 20043943)
- Pioglitazone inhibits the reaction [the compound results in decreased activity of CAT protein] (PMID 20450929)
- rofecoxib inhibits the reaction [the compound results in decreased expression of CAT protein] (PMID 20043943)
- Dizocilpine Maleate inhibits the reaction [the compound results in decreased activity of CHAT protein] (PMID 2976130)
- [Copper Sulfate co-treated with the compound] results in increased activity of CP protein (PMID 12899943)
- the compound promotes the reaction [DPP3 protein binds to KEAP1 protein] (PMID 30876764)
- GW 506033X inhibits the reaction [the compound results in increased expression of and results in increased cleavage of EIF2AK2 protein] (PMID 24211709)
- the compound results in increased expression of and results in increased cleavage of EIF2AK2 protein (PMID 24211709)
- [the compound co-treated with GW 506033X] results in increased phosphorylation of EIF2S1 protein (PMID 24211709)
- NG-Nitroarginine Methyl Ester inhibits the reaction [the compound results in decreased activity of FYN protein] (PMID 17265464)
- Gallic Acid inhibits the reaction [the compound results in increased expression of IL1B protein] (PMID 29981346)
- GW 506033X inhibits the reaction [the compound results in increased expression of IL1B protein] (PMID 24211709)
- [naringin co-treated with Pioglitazone] inhibits the reaction [the compound results in increased expression of IL1B mRNA] (PMID 30130594)
- naringin inhibits the reaction [the compound results in increased expression of IL1B mRNA] (PMID 30130594)
- Pioglitazone inhibits the reaction [the compound results in increased expression of IL1B mRNA] (PMID 30130594)
- wedelolactone inhibits the reaction [the compound results in increased expression of IL1B protein] (PMID 29981346)
- Gallic Acid inhibits the reaction [the compound results in increased expression of IL6 protein] (PMID 29981346)
- [naringin co-treated with Pioglitazone] inhibits the reaction [the compound results in increased expression of IL6 mRNA] (PMID 30130594)
- naringin inhibits the reaction [the compound results in increased expression of IL6 mRNA] (PMID 30130594)
- Pioglitazone inhibits the reaction [the compound results in increased expression of IL6 mRNA] (PMID 30130594)
- wedelolactone inhibits the reaction [the compound results in increased expression of IL6 protein] (PMID 29981346)
- the compound promotes the reaction [SQSTM1 protein binds to KEAP1 protein] (PMID 30876764)
- the compound results in increased expression of and affects the localization of KEAP1 protein (PMID 30876764)
- NG-Nitroarginine Methyl Ester inhibits the reaction [the compound results in decreased activity of LYN protein] (PMID 17265464)
- the compound results in increased activity of and affects the localization of NFE2L2 protein (PMID 30876764)
- [naringin co-treated with Pioglitazone] inhibits the reaction [the compound results in decreased expression of PPARG mRNA] (PMID 30130594)
- naringin inhibits the reaction [the compound results in decreased expression of PPARG mRNA] (PMID 30130594)
- Pioglitazone inhibits the reaction [the compound results in decreased expression of PPARG mRNA] (PMID 30130594)
- Copper Sulfate inhibits the reaction [the compound results in decreased activity of SOD1 protein] (PMID 12899943)
- NG-Nitroarginine Methyl Ester inhibits the reaction [the compound results in decreased activity of SRC protein] (PMID 17265464)
- bisphenol A diglycidyl ether inhibits the reaction [Pioglitazone inhibits the reaction [the compound results in increased expression of TNF protein]] (PMID 20450929)
- [naringin co-treated with Pioglitazone] inhibits the reaction [the compound results in increased expression of TNF mRNA] (PMID 30130594)
- naringin inhibits the reaction [the compound results in increased expression of TNF mRNA] (PMID 30130594)
- Pioglitazone inhibits the reaction [the compound results in increased expression of TNF mRNA] (PMID 30130594)
- Pioglitazone inhibits the reaction [the compound results in increased expression of TNF protein] (PMID 20450929)

Effects on cell and tissue processes:
- [Lead co-treated with the compound] results in increased apoptotic process, in Embryo, Mammalian, Hippocampus, Cells, Cultured (PMID 30950269)
- Memantine inhibits the reaction [[Lead co-treated with the compound] results in increased apoptotic process], in Embryo, Mammalian, Hippocampus, Cells, Cultured (PMID 30950269)
- Memantine inhibits the reaction [the compound results in increased apoptotic process], in Embryo, Mammalian, Hippocampus, Cells, Cultured (PMID 30950269)
- [naringin co-treated with Pioglitazone] inhibits the reaction [the compound results in increased apoptotic process], in Corpus Striatum (PMID 30130594)
- naringin inhibits the reaction [the compound results in increased apoptotic process], in Corpus Striatum (PMID 30130594)
- Pioglitazone inhibits the reaction [the compound results in increased apoptotic process], in Corpus Striatum (PMID 30130594)
- the compound results in increased apoptotic process, in Corpus Striatum (PMID 30130594)
- the compound results in increased apoptotic process, in Embryo, Mammalian, Hippocampus, Cells, Cultured (PMID 30950269)
- the compound results in increased calcium-dependent cysteine-type endopeptidase activity, in Corpus Striatum (PMID 30876764)
- the compound results in increased cell death, in Hippocampus, Neurons, Cells, Cultured (PMID 17266991)
- Sulindac inhibits the reaction [the compound results in increased cell death], in Hippocampus, Neurons, Cells, Cultured (PMID 17266991)
- Tolmetin inhibits the reaction [the compound results in increased cell death], in Hippocampus, Neurons, Cells, Cultured (PMID 17266991)
- [Lead co-treated with the compound] results in decreased cell growth, in Embryo, Mammalian, Hippocampus, Cells, Cultured (PMID 30950269)
- Memantine inhibits the reaction [[Lead co-treated with the compound] results in decreased cell growth], in Embryo, Mammalian, Hippocampus, Cells, Cultured (PMID 30950269)
- Memantine inhibits the reaction [the compound results in decreased cell growth], in Embryo, Mammalian, Hippocampus, Cells, Cultured (PMID 30950269)
- the compound results in decreased cell growth, in Embryo, Mammalian, Hippocampus, Cells, Cultured (PMID 30950269)
- Gallic Acid inhibits the reaction [the compound results in increased glutamate metabolic process], in Brain (PMID 29981346)
- Gallic Acid inhibits the reaction [[the compound results in increased glutamate metabolic process] which results in increased abundance of Glutamic Acid], in Brain (PMID 29981346)
- the compound results in increased glutamate metabolic process, in Brain (PMID 29981346)
- [the compound results in increased glutamate metabolic process] which results in increased abundance of Glutamic Acid, in Brain (PMID 29981346)
- wedelolactone inhibits the reaction [the compound results in increased glutamate metabolic process], in Brain (PMID 29981346)
- wedelolactone inhibits the reaction [[the compound results in increased glutamate metabolic process] which results in increased abundance of Glutamic Acid], in Brain (PMID 29981346)
- [naringin co-treated with Pioglitazone] inhibits the reaction [the compound results in decreased glutathione biosynthetic process], in Corpus Striatum (PMID 30130594)
- naringin inhibits the reaction [the compound results in decreased glutathione biosynthetic process], in Corpus Striatum (PMID 30130594)
- Pioglitazone inhibits the reaction [the compound results in decreased glutathione biosynthetic process], in Corpus Striatum (PMID 30130594)
- the compound results in decreased glutathione biosynthetic process, in Corpus Striatum (PMID 30130594)
- the compound results in increased glutathione transferase activity, in Corpus Striatum (PMID 30876764)
- [naringin co-treated with Pioglitazone] inhibits the reaction [the compound results in decreased grooming behavior] (PMID 30130594)
- naringin inhibits the reaction [the compound results in decreased grooming behavior] (PMID 30130594)
- Pioglitazone inhibits the reaction [the compound results in decreased grooming behavior] (PMID 30130594)
- the compound results in decreased grooming behavior (PMID 30130594)
- [naringin co-treated with Pioglitazone] inhibits the reaction [the compound results in increased inflammatory response], in Corpus Striatum (PMID 30130594)
- Pioglitazone inhibits the reaction [the compound results in increased inflammatory response], in Corpus Striatum (PMID 30130594)
- the compound results in increased inflammatory response, in Corpus Striatum (PMID 30130594)
- the compound results in increased inflammatory response, in Cerebrum, Corpus Striatum (PMID 24211709)
- [naringin co-treated with Pioglitazone] inhibits the reaction [the compound results in increased lipid catabolic process], in Corpus Striatum (PMID 30130594)
- naringin inhibits the reaction [the compound results in increased lipid catabolic process], in Corpus Striatum (PMID 30130594)
- Pioglitazone inhibits the reaction [the compound results in increased lipid catabolic process], in Corpus Striatum (PMID 30130594)
- the compound results in increased lipid catabolic process, in Corpus Striatum (PMID 30130594)
- [naringin co-treated with Pioglitazone] inhibits the reaction [the compound results in decreased locomotion involved in locomotory behavior] (PMID 30130594)
- naringin inhibits the reaction [the compound results in decreased locomotion involved in locomotory behavior] (PMID 30130594)
- Pioglitazone inhibits the reaction [the compound results in decreased locomotion involved in locomotory behavior] (PMID 30130594)
- the compound results in decreased locomotion involved in locomotory behavior (PMID 30130594)
- [Lead co-treated with the compound] affects maintenance of cell number, in Embryo, Mammalian, Hippocampus, Neurons, Cells, Cultured (PMID 30950269)
- [Lead co-treated with the compound] affects maintenance of cell number, in Embryo, Mammalian, Hippocampus, Astrocytes, Cells, Cultured (PMID 30950269)
- Memantine inhibits the reaction [[Lead co-treated with the compound] affects maintenance of cell number], in Embryo, Mammalian, Hippocampus, Neurons, Cells, Cultured (PMID 30950269)
- Memantine inhibits the reaction [[Lead co-treated with the compound] affects maintenance of cell number], in Embryo, Mammalian, Hippocampus, Astrocytes, Cells, Cultured (PMID 30950269)
- Memantine inhibits the reaction [the compound affects maintenance of cell number], in Embryo, Mammalian, Hippocampus, Neurons, Cells, Cultured (PMID 30950269)
- Memantine inhibits the reaction [the compound affects maintenance of cell number], in Embryo, Mammalian, Hippocampus, Astrocytes, Cells, Cultured (PMID 30950269)
- the compound affects maintenance of cell number, in Embryo, Mammalian, Hippocampus, Neurons, Cells, Cultured (PMID 30950269)
- the compound affects maintenance of cell number, in Embryo, Mammalian, Hippocampus, Astrocytes, Cells, Cultured (PMID 30950269)
- Acyclovir inhibits the reaction [the compound results in increased membrane lipid catabolic process], in Brain (PMID 15969948)
- Deferoxamine inhibits the reaction [[the compound co-treated with Iron] affects membrane lipid catabolic process], in Cerebrum (PMID 9017671)
- Melatonin inhibits the reaction [the compound results in increased membrane lipid catabolic process], in Brain (PMID 10646692)
- [the compound co-treated with Iron] affects membrane lipid catabolic process, in Cerebrum (PMID 9017671)
- the compound results in increased membrane lipid catabolic process, in Brain (PMID 10646692, 15969948)
- the compound results in increased membrane lipid catabolic process, in Hippocampus, Neurons, Cells, Cultured (PMID 17266991)
- [naringin co-treated with Pioglitazone] inhibits the reaction [the compound results in decreased neuromuscular process controlling balance] (PMID 30130594)
- naringin inhibits the reaction [the compound results in decreased neuromuscular process controlling balance] (PMID 30130594)
- the compound results in decreased neuromuscular process controlling balance (PMID 30130594)
- GW 506033X inhibits the reaction [the compound results in increased neuron death], in Cerebrum, Corpus Striatum (PMID 24211709)
- GW 506033X inhibits the reaction [[the compound results in increased neuron death] which results in increased cleavage of CASP3 protein], in Cerebrum, Corpus Striatum (PMID 24211709)
- the compound results in increased neuron death, in Cerebrum, Corpus Striatum (PMID 24211709)
- [the compound results in increased neuron death] which results in increased cleavage of CASP3 protein, in Cerebrum, Corpus Striatum (PMID 24211709)
- the compound results in increased neutrophil migration, in Corpus Striatum (PMID 30130594)
- [naringin co-treated with Pioglitazone] inhibits the reaction [the compound results in increased nitric oxide biosynthetic process], in Corpus Striatum (PMID 30130594)
- naringin inhibits the reaction [the compound results in increased nitric oxide biosynthetic process], in Corpus Striatum (PMID 30130594)
- Pioglitazone inhibits the reaction [the compound results in increased nitric oxide biosynthetic process], in Corpus Striatum (PMID 30130594)
- the compound results in increased nitric oxide biosynthetic process, in Corpus Striatum (PMID 30130594)
- [Indomethacin affects pyridine metabolic process] which results in decreased abundance of the compound, in Urine (PMID 36868495)
- the compound results in increased response to oxidative stress, in Hippocampus, Neurons, Cells, Cultured (PMID 17266991)
- Sulindac inhibits the reaction [the compound results in increased response to oxidative stress], in Hippocampus, Neurons, Cells, Cultured (PMID 17266991)
- Tolmetin inhibits the reaction [the compound results in increased response to oxidative stress], in Hippocampus, Neurons, Cells, Cultured (PMID 17266991)

Compound: Quinolinic Acid (MeSH D017378)
